daclatasvir
Homo sapiens, Comparative Toxicogenomics Database, MeSH C549273

Daclatasvir binds to protein:
- CD274 (PMID 39418845)

Effects on cell and tissue processes:
- daclatasvir results in decreased cellular metabolic process, in Hep G2 Cells (PMID 39418845)
